# Ropinirole
KEGG compound C07564

Properties
  Formula: C16H24N2O
  Exact mass: 260.1889
  Mol weight: 260.37

Comment
  Same as: D08489

Cross-references
  CAS: 91374-21-9
  PubChem: 9767
  NIKKAJI: J264.965I
